(R)-pantothenate biosynthesis in Pseudomonas paraeruginosa (strain DSM 24068 / PA7) (Pseudomonas aeruginosa (strain PA7))

Class: Cofactor biosynthesis

Sub-pathway: beta-alanine from L-aspartate
Step 1 of 1: Aspartate 1-decarboxylase, gene panD (PSPA7_5448), UniProt A6VCI7, EC 4.1.1.11
  L-aspartate + H(+) = beta-alanine + CO2 [RHEA:19497]
  Cofactors: pyruvate
  Location: Cytoplasm
  Function: Catalyzes the pyruvoyl-dependent decarboxylation of aspartate to produce beta-alanine.
  Evidence for the pathway: by sequence model

Sub-pathway: (R)-pantothenate from (R)-pantoate and beta-alanine
Step 1 of 1: Pantothenate synthetase, gene panC (PSPA7_5447), UniProt A6VCI6, EC 6.3.2.1
  (R)-pantoate + beta-alanine + ATP = (R)-pantothenate + AMP + diphosphate + H(+) [RHEA:10912]
  Location: Cytoplasm
  Function: Catalyzes the condensation of pantoate with beta-alanine in an ATP-dependent reaction via a pantoyl-adenylate intermediate.
  Evidence for the pathway: by sequence model
